WWC1 (Homo sapiens): relations recorded in PhosphoSitePlus

WWC1 has its phosphorylation controlled by ATM [PMID 26929199]; AURKA [PMID 21878642, 22784093, 22904328]; AURKB [PMID 21878642, 22784093, 22904328]; CDK1 [PMID 18669648, 21712546, 22617229, 22784093, 23312004, 24269383 and 1 more]; MAPK1 [PMID 22784093, 24269383]; MAPK3 [PMID 22784093, 24269383]; PRKCZ [PMID 15081397]; RPS6KA1 [PMID 15302935, 18669648, 19276368, 20068231, 20071362, 20736484 and 13 more]; RPS6KA3 [PMID 15302935, 18669648, 19276368, 20068231, 20071362, 20736484 and 13 more].